Curated chemical-gene interactions, Comparative Toxicogenomics Database
Organism: organism not stated

The compound results in decreased activity of protein:
- CTSD (PMID 17116725)

Compound: pepstatin (MeSH C031375)
